MNXR101912: Demand for Nitrite

Reaction: nitrite [side 1] = nitrite [side 2]
Mass and charge balanced. Transport between compartments.
Compounds:
- nitrite (MNXM107; chebi:16301), NO2, charge -1, SMILES O=N[O-]

The same reaction in each source database:
- BiGG DM_no2_c (Demand for Nitrite): Nitrite [model boundary] = Nitrite [cytosol]
- BiGG EX_no2_e (Nitrite exchange): Nitrite [model boundary] = Nitrite [extracellular]
- BiGG NARK (Nitrite transport, extracellular): Nitrite [extracellular] = Nitrite [cytosol]
- BiGG NO2tex (Nitrite transport via diffusion (extracellular to periplasm)): Nitrite [periplasm] = Nitrite [extracellular]
- BiGG NO2th (Nitrite transport, chloroplast): Nitrite [chloroplast] = Nitrite [cytosol]
- BiGG NO2tmt: Nitrite [cytosol] = Nitrite [mitochondrion]
- MetaCyc TRANS-RXN-137: nitrite [inside] <=> nitrite [outside]
- Rhea 28983: nitrite(in) = nitrite(out)
- ModelSEED rxn08999 (nitrite transport via diffusion (extracellular to periplasm); EX_no2_e; NO2tex; TRANS-RXN-137.cp; TRANS-RXN4LZ-42.cd; TRANS-RXN4LZ-6867.ce; TRANS-RXNBWI-115401; nark; nitrite transport via diffusion; transport of no2- (passive)): Nitrite [inside] = Nitrite [outside]
- ModelSEED rxn10823 (TRANS-RXN4LZ-6867.ce; EX_no2_e; TRANS-RXN-137.cp; TRANS-RXN4LZ-42.cd; TRANS-RXNBWI-115401; nark; nitrite transport via diffusion; transport of no2- (passive)): Nitrite [inside] = Nitrite [outside]
- ModelSEED rxn29054 (TRANS-RXN-137.cp; EX_no2_e; TRANS-RXN4LZ-42.cd; TRANS-RXN4LZ-6867.ce; TRANS-RXNBWI-115401; nark; nitrite transport via diffusion; transport of no2- (passive)): Nitrite [outside] = Nitrite [inside]
- ModelSEED rxn29236 (TRANS-RXN4LZ-42.cd; EX_no2_e; TRANS-RXN-137.cp; TRANS-RXN4LZ-6867.ce; TRANS-RXNBWI-115401; nark; nitrite transport via diffusion; transport of no2- (passive)): Nitrite [outside] = Nitrite [inside]
- ModelSEED rxn33542 (EX_no2_e; TRANS-RXN-137.cp; TRANS-RXN4LZ-42.cd; TRANS-RXN4LZ-6867.ce; TRANS-RXNBWI-115401; TR_met1000_c_v; nark; nitrite transport via diffusion; transport of no2- (passive)): Nitrite [inside] = Nitrite [outside]
- ModelSEED rxn33543 (TRANS-RXNBWI-115401.cm.maizeexp.NITRITE_NITRITE; EX_no2_e; TRANS-RXN-137.cp; TRANS-RXN4LZ-42.cd; TRANS-RXN4LZ-6867.ce; TRANS-RXNBWI-115401; nark; nitrite transport via diffusion; transport of no2- (passive)): Nitrite [inside] = Nitrite [outside]
- VMH HMR_6991: Nitrite [cytosol] => Nitrite [extracellular]
- VMH NARKpp: Nitrite [cytosol] => Nitrite [periplasm]
- VMH NO2tex: Nitrite [extracellular] => Nitrite [periplasm]
